# Physostigmine Predicted Metabolism Pathway (PW176398)

Organism: Homo sapiens
Category: Metabolic

## Summary
Metabolites of Physostigmine are predicted with biotransformer.

## Proteins
Cytochrome P450 3A4 (CYP3A4, P08684)

## Compounds and other labels in the diagram
Liver; Physostigmine

## References
PMID 35536252